Role of oxysterol sulfation in lipid metabolism
25-Hydroxycholesterol-3-sulfate regulates macrophage lipid metabolism via the LXR/SREBP-1 signaling pathway. Yongjie Ma, et al. Am J Physiol Endocrinol Metab. 2008 Dec;295(6):E1369-E1379. PMC2603552, F10

Role of oxysterol sulfation in lipid metabolism. Oxysterols such as 25HC activate LXRα and -β. The activated LXRα and -β bind to LXR response elements in promoter regions and activate transcription of their targeting genes, including SREBP-1 expression, which increases the biosynthesis of fatty acids and cholesterol. Thus, the activation of LXRα and -β increases lipids in the circulation by increasing lipid synthesis and efflux. 25HC3S, the product of 25HC sulfation, inhibits SREBP-1 expression, and its activation subsequently inhibits lipid synthesis. LXRx and retinoid X receptor-x (RXRx) represent isomers (α and β). STS, steroid sulfatase.

Text mining of the figure suggests these Homo sapiens genes: STS, SULT2B1, ABCA1, FAS
